MNXR188044: reaction in the MetaNetX namespace

Reaction: L-cysteine (MNXM738068) + 1,4-benzoquinone (MNXM740100) = 2-amino-3-[(2,5-dihydroxyphenyl)sulfanyl]propanoate (MNXM818569)
Mass and charge balanced.
Compounds:
- L-cysteine (MNXM738068; chebi:35235), C3H7NO2S, charge 0, SMILES [NH3+][C@@H](CS)C(=O)[O-]
- 1,4-benzoquinone (MNXM740100; chebi:16509), C6H4O2, charge 0, SMILES O=C1C=CC(=O)C=C1
- 2-amino-3-[(2,5-dihydroxyphenyl)sulfanyl]propanoate (MNXM818569; metacycM:CPD-20209), C9H11NO4S, charge 0, SMILES [NH3+]C(CSC1=CC(O)=CC=C1O)C(=O)[O-]

The same reaction in each source database:
- MetaCyc RXN-18844: 1,4-benzoquinone + L-cysteine => 2-amino-3-[(2,5-dihydroxyphenyl)sulfanyl]propanoate
- ModelSEED rxn48512: L-Cysteine + Chinone = 2-amino-3-[(2,5-dihydroxyphenyl)sulfanyl]propanoate
